Relations of Homo sapiens MYO1E in Comparative Toxicogenomics Database, through Pathway Commons
Pathway Commons computed the links between genes from records about chemicals. Many just mean that two genes share a chemical or a treatment in the cited papers.

MYO1E has its expression controlled by NOG [PMID 27188386].
MYO1E has its state changed by AQP7 [PMID 11972053, 32406909]; AQP9 [PMID 11972053, 19341753, 32406909]; AS3MT [PMID 28537708, 32406909]; CTSL [PMID 23968587, 32406909]; GSTO1 [PMID 16930657, 32406909]; PNP [PMID 12928150, 19248796, 32406909]; SLCO1B1 [PMID 16479312, 32406909].
MYO1E is affected by (-)-epigallocatechin 3-gallate [PMID 22079256]; 1-chloro-2,4-dinitrobenzene; 17beta-estradiol [PMID 31614463]; 17beta-hydroxy-5alpha-androstan-3-one [PMID 29581250]; 2,2',4,4'-Tetrabromodiphenyl ether [PMID 23146750, 31675489]; 2,3,7,8-tetrachlorodibenzodioxine [PMID 19770486, 20106945, 21215274]; 2,4,6-tribromophenol [PMID 31675489]; 2,4-dibromophenyl 2,4,6-tribromophenyl ether [PMID 31675489]; 2-deoxy-D-glucose [PMID 33770205]; 3,3',5,5'-tetrabromobisphenol A [PMID 31675489]; 4,4'-sulfonyldiphenol [PMID 31601247]; 5-fluorouracil [PMID 15331170]; Aflatoxin B2 alpha [PMID 30157460]; Arsenic [PMID 25304211]; Bisphenol B [PMID 34186270]; Lactic Acid [PMID 30851411]; aflatoxin B1 [PMID 27153756]; aristolochic acid A [PMID 33212167]; arsenite(3-) [PMID 32406909]; benzo[a]pyrene [PMID 19770486, 20064835, 20106945, 21569818, 21632981, 30157460 and 1 more]; bisphenol A [PMID 31601247, 31675489]; bleomycin A2 [PMID 33770205]; cadmium atom [PMID 35301059]; caffeine [PMID 35688186]; camptothecin [PMID 33770205].
MYO1E is affected by cobalt dichloride [PMID 19320972, 19376846]; copper(II) sulfate [PMID 19549813]; coumarin [PMID 35688186]; cyclosporin A [PMID 25562108]; decabromodiphenyl ether [PMID 31675489]; dorsomorphin [PMID 27188386]; doxorubicin [PMID 30031762]; fulvestrant [PMID 31601247]; hydroxyurea [PMID 33770205]; ivermectin [PMID 32959892]; lead(0) [PMID 19921347]; leflunomide [PMID 28988120]; nickel sulfate [PMID 16780908]; panobinostat [PMID 33770205]; paracetamol [PMID 17585979, 22230336, 29067470]; phenobarbital [PMID 19159669]; potassium chromate [PMID 22079256]; ribonucleotide; sunitinib [PMID 31533062]; thimerosal [PMID 27188386]; trichostatin A [PMID 24935251]; urethane [PMID 28818685]; valproic acid [PMID 23179753, 26272509, 27188386, 29154799].
MYO1E is in a complex with G3BP1.